L-histidine biosynthesis in Frankia casuarinae (strain DSM 45818 / CECT 9043 / HFP020203 / CcI3)

Class: Amino-acid biosynthesis

Sub-pathway: L-histidine from 5-phospho-alpha-D-ribose 1-diphosphate
Step 4 of 9: 1-(5-phosphoribosyl)-5-[(5-phosphoribosylamino)methylideneamino] imidazole-4-carboxamide isomerase, gene hisA (Francci3_3023), UniProt Q2J8L2, EC 5.3.1.16
  1-(5-phospho-beta-D-ribosyl)-5-[(5-phospho-beta-D-ribosylamino)methylideneamino]imidazole-4-carboxamide = 5-[(5-phospho-1-deoxy-D-ribulos-1-ylimino)methylamino]-1-(5-phospho-beta-D-ribosyl)imidazole-4-carboxamide [RHEA:15469]
  Location: Cytoplasm
  Evidence for the pathway: by sequence model
Step 5 of 9: Imidazole glycerol phosphate synthase subunit HisF, gene hisF (Francci3_3022), UniProt Q2J8L3, EC 4.3.2.10
  5-[(5-phospho-1-deoxy-D-ribulos-1-ylimino)methylamino]-1-(5-phospho-beta-D-ribosyl)imidazole-4-carboxamide + L-glutamine = D-erythro-1-(imidazol-4-yl)glycerol 3-phosphate + 5-amino-1-(5-phospho-beta-D-ribosyl)imidazole-4-carboxamide + L-glutamate + H(+) [RHEA:24793]
  Location: Cytoplasm
  Evidence for the pathway: by sequence model
Step 6 of 9: Imidazoleglycerol-phosphate dehydratase, gene hisB (Francci3_3025), UniProt Q2J8L0, EC 4.2.1.19
  D-erythro-1-(imidazol-4-yl)glycerol 3-phosphate = 3-(imidazol-4-yl)-2-oxopropyl phosphate + H2O [RHEA:11040]
  Location: Cytoplasm
  Evidence for the pathway: by sequence model
Step 7 of 9: Histidinol-phosphate aminotransferase, gene hisC (Francci3_3026), UniProt Q2J8K9, EC 2.6.1.9
  L-histidinol phosphate + 2-oxoglutarate = 3-(imidazol-4-yl)-2-oxopropyl phosphate + L-glutamate [RHEA:23744]
  Cofactors: pyridoxal 5'-phosphate
  Evidence for the pathway: by sequence model
